YNCE0018W (SGD:S000006551)
GO-CAM causal activity model. Organism: Saccharomyces cerevisiae S288C.

Annotated activities:
- YNCE0018W acts in translational elongation [curator inference: PMID 9023104]
- YNCE0018W has triplet codon-amino acid adaptor activity [match to sequence model: PMID 9023104]
Other statements:
- YNCE0018W (located in cytosol) [curator inference: PMID 9023104]